Complex: ABI1-EPS8L1-SOS1 complex
Species: Homo sapiens
Database: CORUM
Description: Similarly to eps8, eps8Ls interact with Abi1 and Sos-1; however, only eps8L1 and eps8L2 activate the Rac-GEF activity of Sos-1, and bind to actin in vivo.
Functions: cell surface receptor protein tyrosine kinase signaling pathway; small GTPase-mediated signal transduction; actin cytoskeleton organization
Cell line: 293T cells
Purification: anti tag coimmunoprecipitation
Reference: PMID 14565974

Subunits (3):
- ABI1 (abl interactor 1): Abl interactor 1
- EPS8L1 (EPS8 signaling adaptor L1): Epidermal growth factor receptor kinase substrate 8-like protein 1
- SOS1 (SOS Ras/Rac guanine nucleotide exchange factor 1): Son of sevenless homolog 1
